L-arabinose degradation via L-ribulose in Staphylococcus aureus (strain bovine RF122 / ET3-1)

Class: Carbohydrate degradation

Sub-pathway: D-xylulose 5-phosphate from L-arabinose (bacterial route)
Step 2 of 3: Ribulokinase, gene araB (SAB0503), UniProt Q2YSA9, EC 2.7.1.16
  D-ribulose + ATP = D-ribulose 5-phosphate + ADP + H(+) [RHEA:17601]
  L-ribulose + ATP = L-ribulose 5-phosphate + ADP + H(+) [RHEA:22072]
  Evidence for the pathway: by sequence model
